Hs3st6 (MGI:MGI:3580487)
GO-CAM causal activity model. Organism: Mus musculus.

Annotated activities:
- Hs3st6 has [heparan sulfate]-glucosamine 3-sulfotransferase activity [direct assay: PMID 15303968]
- Hs3st6 acts causally upstream of or within blastocyst hatching [mutant phenotype: PMID 27869233]
Other statements:
- Hs3st6 has no recorded location [no data found: GO_REF:0000015]